Organism: Shewanellaceae
Source: RegPrecise 3
Regulator type: Transcription factor
Genomes: Shewanella sp MR-4 (9 genes); Shewanella sp MR-7 (9 genes); Shewanella sp ANA-3 (9 genes); Shewanella oneidensis MR-1 (9 genes); Shewanella piezotolerans WP3 (8 genes); Shewanella denitrificans OS217 (4 genes); Shewanella frigidimarina NCIMB 400 (7 genes); Shewanella putrefaciens CN-32 (9 genes); Shewanella loihica PV-4 (8 genes); Shewanella baltica OS155 (9 genes); Shewanella amazonensis SB2B (7 genes); Shewanella sp W3-18-1 (9 genes); Shewanella woodyi ATCC 51908 (8 genes); Shewanella pealeana ATCC 700345 (8 genes); Shewanella sediminis HAW-EB3 (8 genes); Shewanella halifaxensis HAW-EB4 (8 genes)
Most common sites: TATAATTTCGCCGCATTTTA, TATAATCCCGCCGCAATATT, TAGAATACCGCCGCATAAAA, TATTATTCTGCGCCATGATG, TATAATCTCGCCGCAATATT, TAGAATAGCGCCGCATAAAA

Regulated gene orthologs, most conserved first:
- guaB (Inosine-5'-monophosphate dehydrogenase (EC 1.1.1.205)): 16 of 16 genomes (Shewmr4_1234, Shewmr7_1305, Shewana3_1235, SO_3293, swp_1463, Sden_1269, Sfri_1137, Sputcn32_2646, Shew_1297, Sbal_2984, Sama_2359, Sputw3181_1361, Swoo_1559, Spea_1313, Ssed_3124, Shal_1376)
- guaA (GMP synthase [glutamine-hydrolyzing] (EC 6.3.5.2)): 16 of 16 genomes (Shewmr4_1235, Shewmr7_1306, Shewana3_1236, SO_3292, swp_1464, Sden_1270, Sfri_1138, Sputcn32_2645, Shew_1298, Sbal_2983, Sama_2358, Sputw3181_1362, Swoo_1560, Spea_1314, Ssed_3123, Shal_1377)
- purM (Phosphoribosylformylglycinamidine cyclo-ligase (EC 6.3.3.1)): 16 of 16 genomes (Shewmr4_2380, Shewmr7_2452, Shewana3_2545, SO_2760, swp_1818, Sden_2094, Sfri_1452, Sputcn32_1596, Shew_1513, Sbal_1735, Sama_2097, Sputw3181_2426, Swoo_2744, Spea_2577, Ssed_1845, Shal_1680)
- purN (Phosphoribosylglycinamide formyltransferase (EC 2.1.2.2)): 16 of 16 genomes (Shewmr4_2381, Shewmr7_2453, Shewana3_2546, SO_2761, swp_1817, Sden_2095, Sfri_1451, Sputcn32_1595, Shew_1512, Sbal_1734, Sama_2098, Sputw3181_2427, Swoo_2745, Spea_2578, Ssed_1844, Shal_1679)
- gcvT (Aminomethyltransferase (glycine cleavage system T protein) (EC 2.1.2.10)): 15 of 16 genomes (Shewmr4_3331, Shewmr7_0622, Shewana3_3501, SO_0779, swp_0913, Sfri_3151, Sputcn32_3211, Shew_3064, Sbal_0617, Sama_2721, Sputw3181_0730, Swoo_3969, Spea_3303, Ssed_3675, Shal_3375)
- gcvH (Glycine cleavage system H protein): 15 of 16 genomes (Shewmr4_3330, Shewmr7_0623, Shewana3_3500, SO_0780, swp_0914, Sfri_3150, Sputcn32_3210, Shew_3063, Sbal_0618, Sama_2720, Sputw3181_0731, Swoo_3968, Spea_3302, Ssed_3674, Shal_3374)
- gcvP (Glycine dehydrogenase [decarboxylating] (glycine cleavage system P protein) (EC 1.4.4.2)): 15 of 16 genomes (Shewmr4_3329, Shewmr7_0624, Shewana3_3499, SO_0781, swp_0915, Sfri_3149, Sputcn32_3209, Shew_3062, Sbal_0619, Sama_2719, Sputw3181_0732, Swoo_3967, Spea_3301, Ssed_3673, Shal_3373)
- purE (Phosphoribosylaminoimidazole carboxylase catalytic subunit (EC 4.1.1.21)): 7 of 16 genomes (Shewmr4_2975, Shewmr7_3057, Shewana3_3155, SO_3554, Sputcn32_1041, Sbal_1036, Sputw3181_3124)
- purK (Phosphoribosylaminoimidazole carboxylase ATPase subunit (EC 4.1.1.21)): 7 of 16 genomes (Shewmr4_2976, Shewmr7_3058, Shewana3_3156, SO_3555, Sputcn32_1040, Sbal_1035, Sputw3181_3125)
- tsx (nucleoside-specific channel-forming protein, Tsx): 6 of 16 genomes (swp_1228, Shew_2816, Swoo_3550, Spea_3049, Ssed_3379, Shal_3137)

Regulog: PUR - Shewanellaceae
Biological process: Purine metabolism
Regulator family: [Other]
